Drug: Prednisolone (JP18/USP/INN)
KEGG drug D00472
Also called: Delta-cortef (TN)

## Properties
* Formula: C21H28O5
* Exact mass: 360.1937
* Mol weight: 360.44

## Efficacy
* Anti-inflammatory, Antirheumatic, Glucocorticoid receptor agonist

## Diseases
* Congenital adrenal hyperplasia
* Psoriatic arthritis
* Rheumatoid arthritis
* Juvenile rheumatoid arthritis
* Ankylosing spondylitis
* Systemic lupus erythematosus
* Pemphigus
* Bullous dermatitis herpetiformis
* Erythema multiforme
* Stevens-Johnson syndrome
* Mycosis fungoides
* Psoriasis
* Seborrheic dermatitis
* Allergic rhinitis
* Bronchial asthma
* Contact dermatitis
* Atopic dermatitis
* Optic neuritis
* Pulmonary tuberculosis
* Acquired (autoimmune) hemolytic anemia
* Nephrotic syndrome
* Ulcerative colitis

## Targets
* NR3C1 (GR)

## Pathways of the targets
* Neuroactive ligand-receptor interaction (hsa04080)

## Metabolism
* Enzyme: CYP3A

## Class
* Anti-inflammatory
* DG01955  Corticosteroid
* DG02068  Glucocorticoid
* Metabolizing enzyme substrate
* DG01633  CYP3A/CYP3A4 substrate

## Classification
* Anatomical Therapeutic Chemical (ATC) classification > A ALIMENTARY TRACT AND METABOLISM > A01 STOMATOLOGICAL PREPARATIONS > A01A STOMATOLOGICAL PREPARATIONS > A01AC Corticosteroids for local oral treatment > A01AC04 Prednisolone
* Anatomical Therapeutic Chemical (ATC) classification > A ALIMENTARY TRACT AND METABOLISM > A07 ANTIDIARRHEALS, INTESTINAL ANTIINFLAMMATORY/ANTIINFECTIVE AGENTS > A07E INTESTINAL ANTIINFLAMMATORY AGENTS > A07EA Corticosteroids acting locally > A07EA01 Prednisolone
* Anatomical Therapeutic Chemical (ATC) classification > C CARDIOVASCULAR SYSTEM > C05 VASOPROTECTIVES > C05A AGENTS FOR TREATMENT OF HEMORRHOIDS AND ANAL FISSURES FOR TOPICAL USE > C05AA Corticosteroids > C05AA04 Prednisolone
* Anatomical Therapeutic Chemical (ATC) classification > D DERMATOLOGICALS > D07 CORTICOSTEROIDS, DERMATOLOGICAL PREPARATIONS > D07A CORTICOSTEROIDS, PLAIN > D07AA Corticosteroids, weak (group I) > D07AA03 Prednisolone
* Anatomical Therapeutic Chemical (ATC) classification > D DERMATOLOGICALS > D07 CORTICOSTEROIDS, DERMATOLOGICAL PREPARATIONS > D07X CORTICOSTEROIDS, OTHER COMBINATIONS > D07XA Corticosteroids, weak, other combinations > D07XA02 Prednisolone
* Anatomical Therapeutic Chemical (ATC) classification > H SYSTEMIC HORMONAL PREPARATIONS, EXCL. SEX HORMONES AND INSULINS > H02 CORTICOSTEROIDS FOR SYSTEMIC USE > H02A CORTICOSTEROIDS FOR SYSTEMIC USE, PLAIN > H02AB Glucocorticoids > H02AB06 Prednisolone
* Anatomical Therapeutic Chemical (ATC) classification > R RESPIRATORY SYSTEM > R01 NASAL PREPARATIONS > R01A DECONGESTANTS AND OTHER NASAL PREPARATIONS FOR TOPICAL USE > R01AD Corticosteroids > R01AD02 Prednisolone
* Anatomical Therapeutic Chemical (ATC) classification > S SENSORY ORGANS > S01 OPHTHALMOLOGICALS > S01B ANTIINFLAMMATORY AGENTS > S01BA Corticosteroids, plain > S01BA04 Prednisolone
* Anatomical Therapeutic Chemical (ATC) classification > S SENSORY ORGANS > S01 OPHTHALMOLOGICALS > S01C ANTIINFLAMMATORY AGENTS AND ANTIINFECTIVES IN COMBINATION > S01CB Corticosteroids/antiinfectives/mydriatics in combination > S01CB02 Prednisolone
* Anatomical Therapeutic Chemical (ATC) classification > S SENSORY ORGANS > S02 OTOLOGICALS > S02B CORTICOSTEROIDS > S02BA Corticosteroids > S02BA03 Prednisolone
* Anatomical Therapeutic Chemical (ATC) classification > S SENSORY ORGANS > S03 OPHTHALMOLOGICAL AND OTOLOGICAL PREPARATIONS > S03B CORTICOSTEROIDS > S03BA Corticosteroids > S03BA02 Prednisolone
* USP drug classification > Hormonal Agents, Stimulant/Replacement/Modifying (Adrenal) > Prednisolone
* USP drug classification > Inflammatory Bowel Disease Agents > Glucocorticoids > Prednisolone
* USP drug classification > Ophthalmic Agents > Ophthalmic Anti-inflammatories > Glucocorticoids, Ophthalmic > Prednisolone
* Therapeutic category of drugs in Japan > 2  Agents affecting individual organs > 24  Hormones > 245  Adrenal hormone preparations > 2456  Prednisolones
* Therapeutic category of drugs in Japan > 2  Agents affecting individual organs > 26  Epidermides > 264  Analgesics, anti-itchings, astringents, anti-inflammatory agents > 2646  Adrenocorticotropic hormones
* Classification of Japanese OTC drugs > Agents for integumentary system > 57 Analgesic, antipruritic, astringent, and anti-inflammatory remedies (incl. gel patches)
* Classification of Japanese OTC drugs > Agents for dental and stomatological use > 74 Stomatitis remedies
* Risk category of Japanese OTC drugs > Designated second-class OTC drugs > Inorganic and organic chemicals > Prednisolone
* Risk category of Japanese OTC drugs > Second-class OTC drugs > Inorganic and organic chemicals > Prednisolone
* Drug groups > Anti-inflammatory > DG01955  Corticosteroid > DG02068  Glucocorticoid > DG00093  Prednisolone
* Drug groups > Metabolizing enzyme substrate > DG01633  CYP3A/CYP3A4 substrate
* Drug classes > Anti-inflammatory > DG01955  Corticosteroid
* Target-based classification of drugs > Nuclear receptors > Estrogen like receptors > 3-Ketosteroid receptor > NR3C1 (GR)
* Drugs listed in the Japanese Pharmacopoeia > Chemicals
* Drug metabolizing enzymes and transporters [br08309.html] > Drug metabolizing enzymes
* Topical steroids potency [br08317.html] > Classification in Japan

## Comment
* Same as: C07369
* Therapeutic category: 2456 2646
* ATC code: A01AC04 A07EA01 C05AA04 D07AA03 D07XA02 H02AB06 R01AD02 S01BA04 S01CB02 S02BA03 S03BA02
* Chemical structure group: DG00093
* Product (DG00093): D00472<JP/US> D00980<JP/US> D00981<JP/US> D01239<JP> D03301<JP>
* Product (mixture): D04251<JP> D04753<JP>

## Cross-references
* CAS: 50-24-8
* PubChem: 7847538
* PDB-CCD: TUA[PDBj]
* LigandBox: D00472
* NIKKAJI: J39.548J
